Compound: Trichodiene
KEGG compound C01860

[Properties]
Formula: C15H24
Exact mass: 204.1878
Mol weight: 204.35

[Reactions]
trans,trans-Farnesyl diphosphate <=> Trichodiene + Diphosphate (R02306, EC 4.2.3.6)
Trichodiene <=> Nivalenol (R03740)

[Pathways]
Sesquiterpenoid and triterpenoid biosynthesis (map00909)

[Classification]
Lipids > PR  Prenol lipids > PR01 Isoprenoids > PR0103 C15 isoprenoids (sesquiterpenes) > PR010318 Trichothecane sesquiterpenoids
Phytochemical compounds > Terpenoids > Sesquiterpenoids (C15) > Bisabolanes

[Cross-references]
CAS: 28624-60-4
PubChem: 4975
LIPIDMAPS: LMPR0103180001
KNApSAcK: C00012601
NIKKAJI: J17.359B
